Organism: Homo sapiens

Regulation collected from pathway and interaction resources:
- FOSB+JUN complex induces transcription of [this gene product] [ExTRI, NTNU.Curated; PMID 12943987]
- FOSB+JUNB complex induces transcription of [this gene product] [ExTRI, NTNU.Curated; PMID 12943987]
- FOSB+JUND complex induces transcription of [this gene product] [ExTRI, NTNU.Curated; PMID 12943987]
- FOSL1+JUN complex induces transcription of [this gene product] [ExTRI, NTNU.Curated; PMID 12943987]
- FOSL1+JUNB complex induces transcription of [this gene product] [ExTRI, NTNU.Curated; PMID 12943987]
- FOSL1+JUND complex induces transcription of [this gene product] [ExTRI, NTNU.Curated; PMID 12943987]
- FOSL2+JUN complex induces transcription of [this gene product] [ExTRI, NTNU.Curated; PMID 12943987]
- FOSL2+JUNB complex induces transcription of [this gene product] [ExTRI, NTNU.Curated; PMID 12943987]
- FOSL2+JUND complex induces transcription of [this gene product] [ExTRI, NTNU.Curated; PMID 12943987]
- FOS+JUN complex induces transcription of [this gene product] [ExTRI, NTNU.Curated; PMID 12943987]
- FOS+JUNB complex induces transcription of [this gene product] [ExTRI, NTNU.Curated; PMID 12943987]
- FOS+JUND complex induces transcription of [this gene product] [ExTRI, NTNU.Curated; PMID 12943987]
- GLI2 (Transcription activator GLI2) induces transcription of [this gene product] [TFactS; PMID 17720805]
- HIF1A (Hypoxia-inducible factor 1-alpha) induces transcription of [this gene product] [ExTRI, NTNU.Curated; PMID 18259611]
- JUN complex induces transcription of [this gene product] [ExTRI, NTNU.Curated; PMID 12943987]
- JUN (Transcription factor Jun) induces transcription of [this gene product] [NTNU.Curated; PMID 12943987]
- JUNB complex induces transcription of [this gene product] [ExTRI, NTNU.Curated; PMID 12943987]
- JUNB+JUND complex induces transcription of [this gene product] [ExTRI, NTNU.Curated; PMID 12943987]
- JUND complex induces transcription of [this gene product] [ExTRI, NTNU.Curated; PMID 12943987]
- JUN+JUNB complex induces transcription of [this gene product] [ExTRI, NTNU.Curated; PMID 12943987]
- JUN+JUND complex induces transcription of [this gene product] [ExTRI, NTNU.Curated; PMID 12943987]
- hsa-miR-125b targets the mRNA of [this gene product] [miRecords; PMID 18056640]

Intercellular roles and location: cell surface ligand, intracellular, plasma membrane, receptor, transmembrane

Target: DIO3
Identifier: P55073
Protein name: Thyroxine 5-deiodinase